Protein lipoylation via endogenous pathway in Clostridioides difficile (strain 630) (Peptoclostridium difficile)

Class: Protein modification

Sub-pathway: protein N(6)-(lipoyl)lysine from octanoyl-[acyl-carrier-protein]
Member: Octanoyltransferase LipM, gene lipM (CD630_07330), UniProt Q189T1, EC 2.3.1.181
  octanoyl-[ACP] + L-lysyl-[protein] = N(6)-octanoyl-L-lysyl-[protein] + holo-[ACP] + H(+) [RHEA:17665]
  Evidence for the pathway: by sequence model
